PKP1 mutation
KEGG variant 5317v1, Homo sapiens
Type: Loss of function
Gene: PKP1  plakophilin 1

[Variations]
mutations; OmimVar: 601975

[Networks]
Cornified envelope formation (nt06545)

[Diseases]
Ectodermal dysplasia/skin fragility syndrome (H00644)

[References]
Ersoy-Evans S et al. Ectodermal dysplasia-skin fragility syndrome resulting from a new homozygous mutation, 888delC, in the desmosomal protein plakophilin 1. J Am Acad Dermatol 55:157-61 (2006) PMID:16781314
